Reaction: (25R)-3alpha,7alpha,12alpha-trihydroxy-5beta-cholestan-26-oyl-CoA (MNXM1103601) + A (MNXM35) + H2O (WATER) = AH2 (MNXM1105763) + (24R,25R)-3alpha,7alpha,12alpha,24-tetrahydroxy-5beta-cholestan-26-oyl-CoA (MNXM1106013)
Not balanced or not checked.
Compounds:
- (25R)-3alpha,7alpha,12alpha-trihydroxy-5beta-cholestan-26-oyl-CoA (MNXM1103601; chebi:58677), C48H76N7O20P3S, charge -4, SMILES C[C@H](CCC[C@@H](C)[C@H]1CC[C@H]2[C@@H]3[C@H](O)C[C@@H]4C[C@H](O)CC[C@]4(C)[C@H]3C[C@H](O)[C@]12C)C(=O)SCCNC(=O)CCNC(=O)[C@H](O)C(C)(C)COP(=O)([O-])OP(=O)([O-])OC[C@H]1O[C@@H](N2C=NC3=C2N=CN=C3N)[C@H](O)[C@@H]1OP(=O)([O-])[O-]
- A (MNXM35; chebi:13193), H4*, charge 0, SMILES [H][*]([H])([H])[H]
- H2O (WATER; mnx:WATER), H2O, charge 0, SMILES [H]O[H]
- AH2 (MNXM1105763; chebi:17499), H4*, charge 0, SMILES [H][*]([H])([H])[H]
- (24R,25R)-3alpha,7alpha,12alpha,24-tetrahydroxy-5beta-cholestan-26-oyl-CoA (MNXM1106013; chebi:59807), C48H76N7O21P3S, charge -4, SMILES C[C@H](CC[C@@H](O)[C@@H](C)C(=O)SCCNC(=O)CCNC(=O)[C@H](O)C(C)(C)COP(=O)([O-])OP(=O)([O-])OC[C@H]1O[C@@H](N2C=NC3=C2N=CN=C3N)[C@H](O)[C@@H]1OP(=O)([O-])[O-])[C@H]1CC[C@H]2[C@@H]3[C@H](O)C[C@@H]4C[C@H](O)CC[C@]4(C)[C@H]3C[C@H](O)[C@]12C

The same reaction in each source database:
- Rhea: (25R)-3alpha,7alpha,12alpha-trihydroxy-5beta-cholestan-26-oyl-CoA + A + H2O = (24R,25R)-3alpha,7alpha,12alpha,24-tetrahydroxy-5beta-cholestan-26-oyl-CoA + AH2

Names: 3alpha,7alpha,12alpha-trihydroxy-5beta-cholestanoyl-CoA 24-hydroxylase
EC numbers: 1.17.99.3 (3alpha,7alpha,12alpha-trihydroxy-5beta-cholestanoyl-CoA 24-hydroxylase)
Source identifiers: Rhea 15733
MetaNetX MNXR189392
